Possible Homo sapiens genes, matched automatically to the figure's text: IGF1, PRR5, RICTOR, DEPTOR, IRS1, MTOR, MLST8, PDK1, ATG13, ULK1, TFEB, RHEB, PLD1

Caption: Regulation of mTORC1 signaling pathway by growth factors, energy and oxygen levels. IGF-1 = insulin-like growth factor-1; PIP2 = Phosphatidylinositol-4,5-triphosphate; PIP3 = Phosphatidylinositol-3,4,5-triphosphate; Sin1 = Mip1; Rictor = rapamycin-insensitive companion of mTOR; mTOR = mammalian or mechanistic target of rapamycin; Deptor = DEP domain-containing mTOR-interacting protein; mLST8 = mammalian lethal with SEC13 protein 8; PI3K = phosphatidylinositol-3-kinase; PDK1 = 3-phosphoinositide-dependent protein kinase-1; PKD1 = phosphoinositide-dependent kinase 1; Akt = protein kinase B; AMPK = AMP-activated protein kinase; TSC = the tuberous sclerosis complex; REDD1 = transcriptional regulation of DNA damage response 1; PRAS40 = 40 kDa Pro-rich AKT substrate; Raptor = regulatory-associated protein of mTOR; Rheb: Ras homologue enriched in brain; PLD1 = phospholipase D1; ULK1 = Unc-51-like kinase 1; ATG13 = autophagy-related gene 13; FIP200 = focal adhesion kinase family-interacting protein of 200 kDa; TFEB = transcription factor EB; S6K1 = ribosomal protein S6 kinase 1; IRS1: insulin receptor substrate 1; 4EBP1 = eukaryotic translation initiation factor 4E-binding protein 1.
Paper: Regulation of mTORC1 by amino acids in mammalian cells: A general picture of recent advances. Shizhe Zhang, et al. Anim Nutr. 2021 Dec;7(4):1009-1023. PMC8536509, F2
Pathway figure: MTORC1 by amino acids in mammalian cells: A general picture of recent advances
